A compound

Properties:
* Formula: C24H33NO4
* Exact mass: 399.2410
* Mol weight: 399.52

Classification:
* Phytochemical compounds > Alkaloids > Alkaloids derived by amination reactions > Terpenoid alkaloids

The compound described above: Spiramine A
KEGG compound C08709

Cross-references:
* CAS: 114531-28-1
* PubChem: 10902
* ChEBI: 9235
* KNApSAcK: C00001665
* NIKKAJI: J640.705F
